MNXR173190: D-xylose:NAD+ 1-oxidoreductase

Reaction: NADH + D-xylono-1,5-lactone + H(+) = alpha-D-xylose + NAD(+)
Mass and charge balanced.
EC numbers: 1.1.1.121 (aldose 1-dehydrogenase (NAD(+))); 1.1.1.175 (D-xylose 1-dehydrogenase)

The same reaction in each source database:
- ModelSEED rxn15185 (D-xylose:NAD+ 1-oxidoreductase; (NAD)-linked D-xylose dehydrogenase; D-xylose 1-dehydrogenase; D-xylose dehydrogenase; NAD-D-xylose dehydrogenase; R01429): NAD + alpha-D-Xylose = NADH + H+ + D-Xylonolactone
